Candidate Homo sapiens genes, from OCR of the figure and alias matching: MAPK11, MAPK13, MAPK14, FAS, MAPK12

Caption: Figure 1. The signaling pathway of JAK-STAT.
Paper: JAK-STAT in lipid metabolism of adipocytes. Dong Xu, et al. JAKSTAT. 2013 Oct 1;2(4):e27203. PMC3906428, F1
Pathway figure: JAK-STAT in lipid metabolism of adipocytes
